Pathway figure: IL-4 Signaling Cascades in Renal Pathogenesis
Paper: The role of interleukin-4 in acute kidney injury and chronic kidney disease: a literature review. Mengke Geng, et al. BMC Nephrol. 2026;27(NA). PMC13078063, F1
Automatic matches of the figure's words to Homo sapiens gene names (unchecked): JAK1, JAK3, STAT6, TYK2, IL13RA1, IRS1, IRS2, IRF4

Caption: IL-4 Signaling Cascades in Renal Pathogenesis.IL-4 initiates signaling by binding to Type I (IL-4Rα/γc) or Type II (IL-4Rα/IL-13Rα1) receptor complexes, activating the associated Janus kinases (JAK1, JAK3, or TYK2). This leads to the phosphorylation, dimerization, and nuclear translocation of STAT6. In the nucleus, STAT6 induces the expression of the histone demethylase JMJD3, which epigenetically activates IRF4 to drive M2 macrophage polarization. Concurrently, IL-4 engages the non-canonical IRS1/2-PI3K-AKT-mTORC2 axis, which synergizes with the STAT6 pathway to regulate cellular metabolism and survival
